ANAPC1P1 (Homo sapiens): relations recorded in Comparative Toxicogenomics Database

ANAPC1P1 is affected by Aflatoxin B2 alpha [PMID 30157460]; benzo[a]pyrene [PMID 30157460].